Target: APPL1
Organism: Homo sapiens
Identifier: Q9UKG1
Protein name: DCC-interacting protein 13-alpha

Regulation collected from pathway and interaction resources:
AKT1 (RAC-alpha serine/threonine-protein kinase) activates APPL1 [CancerCellMap, HINT, HPRD, InnateDB, Lit-BM-17, NetPath, PhosphoPoint, Wang; PMID 12621049, 10490823, 25241761, 25814554]
AKT2 (RAC-beta serine/threonine-protein kinase) acts on APPL1 [HINT, HPRD, InnateDB, Lit-BM-17, PhosphoPoint; PMID 10490823, 15070827, 17030088]
ADIPOQ (Adiponectin) activates APPL1 [REACH, Sparser, Wang; PMID 24813896, 30602666]
ADIPOR1 (Adiponectin receptor protein 1) activates APPL1 [BioGRID, HINT, HPRD, KEGG, Lit-BM-17, SIGNOR; PMID 23762377, 16622416]
PRKACA (cAMP-dependent protein kinase catalytic subunit alpha) acts on APPL1 [PhosphoSite, iPTMnet; PMID 17765681, 29212031]
ADIPOR2 (Adiponectin receptor protein 2) activates APPL1 [Lit-BM-17, SIGNOR; PMID 16622416]
ATM (Serine-protein kinase ATM) acts on APPL1 [SPIKE; PMID 17525332]
EGFR (Epidermal growth factor receptor) acts on APPL1 [DOMINO, PhosphoPoint, SPIKE; PMID 16273093]
PRKCA (Protein kinase C alpha type) acts on APPL1 [PhosphoSite, iPTMnet; PMID 20095645]
Signalling regulators without a cited paper, each activates APPL1: PRKAB1 [Wang]
AR (Androgen receptor) induces transcription of APPL1 [ExTRI, HTRIdb; PMID 12621049, 20610535]
Phosphorylation at Ser410 by PRKACA [PhosphoSite]
Phosphorylation at Ser430 by PRKCA [PhosphoSite]
Binding partners, no direction known: APPL1 [DIP, DOMINO, HINT, HuRI, IntAct, Lit-BM-17, NetPath; PMID 17502098, 17581628, 18034774, 35271311, 25416956, 31515488, 32296183, 12621049, 15016378]; APPL2 [HINT, HPRD, HuRI, InnateDB, IntAct, Lit-BM-17, SPIKE; PMID 17030088, 18034774, 24879834, 33961781, 35271311, 16189514, 15016378, 23414517, 25416956, 28514442, 31515488, 32296183]; AR [CancerCellMap, Cui2007, NetPath, Wang; PMID 12621049]; FARS2 [HuRI, IntAct; PMID 25416956, 31515488, 32296183]; FSHR [HINT, HPRD, InnateDB, Lit-BM-17, NetPath; PMID 15070827, 15196694]; HDAC1 [HINT, Lit-BM-17; PMID 15016378, 19686092, 25241761]; MAGEA9 [HINT, IntAct; PMID 33961781, 25416956, 31515488]; MTA2 [Cui2007, HPRD, NetPath, Wang; PMID 15016378]; PIK3CA [HPRD, InnateDB; PMID 10490823]; RAB5A [Cui2007, HINT, HPRD, HuRI, IntAct, Lit-BM-17, SPIKE, Wang; PMID 15016378, 17581628, 18034774, 32296183, 16622416]; RBBP7 [Cui2007, HPRD, NetPath, Wang; PMID 15016378]; TRAF2 [HPRD, IntAct, SPIKE; PMID 16189514, 25241761, 31515488]

Intercellular roles and location: intracellular
NetPath pathways: Epidermal growth factor receptor (EGFR); Follicle-stimulating hormone (FSH); Thymic stromal lymphopoietin (TSLP)